Reaction: 1,2-Diacyl-sn-glycerol(20:5(5Z,8Z,11Z,14Z,17Z)/20:5(5Z,8Z,11Z,14Z,17Z)) (MNXM1091561) + Phosphatidylethanolamine(16:1(9Z)/18:2(9Z,12Z)) (MNXM1093859) = Triacylglycerol (20:5(5Z,8Z,11Z,14Z,17Z)/20:5(5Z,8Z,11Z,14Z,17Z)/18:2(9Z,12Z)) (MNXM1094229) + a 1-acyl-sn-glycero-3-phosphoethanolamine (n-C16:1) (MNXM6601)
Not balanced or not checked.
Compounds:
- 1,2-Diacyl-sn-glycerol(20:5(5Z,8Z,11Z,14Z,17Z)/20:5(5Z,8Z,11Z,14Z,17Z)) (MNXM1091561; biggM:12dgr205n3)
- Phosphatidylethanolamine(16:1(9Z)/18:2(9Z,12Z)) (MNXM1093859; biggM:pe1619Z182n6)
- Triacylglycerol (20:5(5Z,8Z,11Z,14Z,17Z)/20:5(5Z,8Z,11Z,14Z,17Z)/18:2(9Z,12Z)) (MNXM1094229; biggM:tag205n3205n3182n6)
- a 1-acyl-sn-glycero-3-phosphoethanolamine (n-C16:1) (MNXM6601; metacycM:CPD0-2151), C21H42NO7P, charge 0, SMILES CCCCCCCCC=CCCCCCC(=O)OC[C@@H](O)COP(=O)([O-])OCC[NH3+]

The same reaction in each source database:
- BiGG: 1-Acyl-sn-glycero-3-phosphoethanolamine (n-C16:1) + Triacylglycerol (20:5(5Z,8Z,11Z,14Z,17Z)/20:5(5Z,8Z,11Z,14Z,17Z)/18:2(9Z,12Z)) = 1,2-Diacyl-sn-glycerol(20:5(5Z,8Z,11Z,14Z,17Z)/20:5(5Z,8Z,11Z,14Z,17Z)) + Phosphatidylethanolamine(16:1(9Z)/18:2(9Z,12Z))

Names: Phospholipid: diacylglycerol acyltransferase (20:5(5Z,8Z,11Z,14Z,17Z)/20:5(5Z,8Z,11Z,14Z,17Z)/18:2(9Z,12Z))

Source identifiers: BiGG PLDAGAT_EPA_EPA_LNA_PE_11_c
MetaNetX MNXR161157
